5-phospho-alpha-D-ribose 1-diphosphate biosynthesis in Pyrococcus horikoshii (strain ATCC 700860 / DSM 12428 / JCM 9974 / NBRC 100139 / OT-3)

Class: Metabolic intermediate biosynthesis

Sub-pathway: 5-phospho-alpha-D-ribose 1-diphosphate from D-ribose 5-phosphate (route I)
Step 1 of 1: Ribose-phosphate pyrophosphokinase, gene prs (PH1923), UniProt O59586, EC 2.7.6.1
  D-ribose 5-phosphate + ATP = 5-phospho-alpha-D-ribose 1-diphosphate + AMP + H(+) [RHEA:15609]
  Cofactors: Mg(2+)
  Location: Cytoplasm
  Evidence for the pathway: by sequence model
